Il17rd
Organism: Mus musculus
Protein name: Interleukin-17 receptor D

Ligands in cell-cell communication lists:
- Il17a (Interleukin-17A): listed by CellTalkDB, ConnectomeDB2025; PMID 23047677, 31175175
- Tnfrsf1b (Tumor necrosis factor receptor superfamily member 1B): listed by ConnectomeDB2025; inferred from the human pair; PMID 25378394